A compound

[Properties]
* Formula: C9H7N
* Exact mass: 129.0578
* Mol weight: 129.16

[Reactions]
* this compound + Acceptor + H2O <=> 2(1H)-Quinolinone + Reduced acceptor (R05152, EC 1.3.99.17)

This compound is Quinoline.
KEGG compound C06413
Also called: Benzo[b]pyridine

[Cross-references]
* CAS: 91-22-5
* PubChem: 8648
* KNApSAcK: C00026478
* NIKKAJI: J3.922E
